# leukemia inhibitory factor receptor
KEGG ortholog K05058
Symbol: LIFR, CD118

## Pathways
Cytokine-cytokine receptor interaction (map04060)
Signaling pathways regulating pluripotency of stem cells (map04550)
JAK-STAT signaling pathway (map04630)

## Diseases
Stuve-Wiedemann syndrome (H00462)

## Functional classification
KEGG Orthology (KO) > Brite Hierarchies > Protein families: signaling and cellular processes > Cytokine receptors
KEGG Orthology (KO) > Brite Hierarchies > Protein families: signaling and cellular processes > CD molecules
Cytokine receptors > Interleukin receptor families > IL6/12 receptor family
CD molecules > Proteins

## Genes in model organisms
Homo sapiens (human): LIFR
Mus musculus (house mouse): Lifr
Rattus norvegicus (rat): Lifr
Danio rerio (zebrafish): lifra, lifrb

## References
Gearing DP. The leukemia inhibitory factor and its receptor. Adv Immunol 53:31-58 (1993) PMID:8512038
